PEP12 (SGD:S000005562)
Organism: Saccharomyces cerevisiae S288C
Type: Gene Ontology causal activity model

Annotated activities:
- PEP12 has SNAP receptor activity [direct assay: PMID 14981247]
- PEP12 acts in Golgi to vacuole transport [mutant phenotype: PMID 8730101]
- PEP12 acts in macroautophagy [mutant phenotype: PMID 19793921]
- PEP12 acts in cytoplasm to vacuole targeting by the Cvt pathway [mutant phenotype: PMID 19793921]
- PEP12 acts in vacuole inheritance [mutant phenotype: PMID 1493335]
Other statements:
- PEP12 (located in Golgi apparatus) [mutant phenotype: PMID 8730101]
- PEP12 (located in endosome) [mutant phenotype: PMID 8730101]
- PEP12 (located in fungal-type vacuole membrane) [high throughput direct assay: PMID 26928762]